MNXR161953: Phospholipid: diacylglycerol acyltransferase (16:0/20:5(5Z,8Z,11Z,14Z,17Z)/18:2(9Z,12Z))

Reaction: 1,2-Diacyl-sn-glycerol(16:0/20:5(5Z,8Z,11Z,14Z,17Z)) + Phosphatidylcholine(18:1(9Z)/18:2(9Z,12Z)) = 1-18:1(9Z)-2-lysophosphatidylcholine + Triacylglycerol (16:0/20:5(5Z,8Z,11Z,14Z,17Z)/18:2(9Z,12Z))
Not balanced or not checked.
Compounds:
- 1,2-Diacyl-sn-glycerol(16:0/20:5(5Z,8Z,11Z,14Z,17Z)) (MNXM1091517; biggM:12dgr160205n3)
- Phosphatidylcholine(18:1(9Z)/18:2(9Z,12Z)) (MNXM1093766; biggM:pc1819Z182n6)
- 1-18:1(9Z)-2-lysophosphatidylcholine (MNXM1091652; biggM:1agpc181)
- Triacylglycerol (16:0/20:5(5Z,8Z,11Z,14Z,17Z)/18:2(9Z,12Z)) (MNXM1094181; biggM:tag160205n3182n6)

The same reaction in each source database:
- BiGG PLDAGAT_PALM_EPA_LNA_PC_6_c (Phospholipid: diacylglycerol acyltransferase (16:0/20:5(5Z,8Z,11Z,14Z,17Z)/18:2(9Z,12Z))): 1-18:1(9Z)-2-lysophosphatidylcholine + Triacylglycerol (16:0/20:5(5Z,8Z,11Z,14Z,17Z)/18:2(9Z,12Z)) = 1,2-Diacyl-sn-glycerol(16:0/20:5(5Z,8Z,11Z,14Z,17Z)) + Phosphatidylcholine(18:1(9Z)/18:2(9Z,12Z))
